yeast-GEM: Terpenoid backbone biosynthesis
Organism: Saccharomyces cerevisiae S288C
33 reactions and 14 genes.

- 4-hydroxybenzoate + nonaprenyl diphosphate => diphosphate + nonaprenyl 4-hydroxybenzoate in the cytoplasm. CAAX farnesyltransferase (EC 2.5.1.58), encoded by RAM1 [YDL090C] and RAM2 [YKL019W]. PMID 1763050. model.S(601,221) curated (PR #222) | rxnDirection curated (PR #227)
- farnesyl diphosphate + isopentenyl diphosphate => diphosphate + geranylgeranyl diphosphate in the lipid particle. cis-prenyltransferase step 01 (EC 2.5.1.87), encoded by RER2 [YBR002C] or SRT1 [YMR101C]. PMID 12702274.
- geranylgeranyl diphosphate + isopentenyl diphosphate => diphosphate + pentaprenyl diphosphate in the lipid particle. cis-prenyltransferase step 02 (EC 2.5.1.87), encoded by RER2 [YBR002C] or SRT1 [YMR101C]. PMID 12702274.
- isopentenyl diphosphate + pentaprenyl diphosphate => diphosphate + hexaprenyl diphosphate in the lipid particle. cis-prenyltransferase step 03 (EC 2.5.1.87), encoded by RER2 [YBR002C] or SRT1 [YMR101C]. PMID 12702274.
- hexaprenyl diphosphate + isopentenyl diphosphate => diphosphate + heptaprenyl diphosphate in the lipid particle. cis-prenyltransferase step 04 (EC 2.5.1.87), encoded by RER2 [YBR002C] or SRT1 [YMR101C]. PMID 12702274.
- heptaprenyl diphosphate + isopentenyl diphosphate => diphosphate + octaprenyl diphosphate in the lipid particle. cis-prenyltransferase step 05 (EC 2.5.1.87), encoded by RER2 [YBR002C] or SRT1 [YMR101C]. PMID 12702274.
- isopentenyl diphosphate + octaprenyl diphosphate => diphosphate + nonaprenyl diphosphate in the lipid particle. cis-prenyltransferase step 06 (EC 2.5.1.87), encoded by RER2 [YBR002C] or SRT1 [YMR101C]. PMID 12702274.
- isopentenyl diphosphate + nonaprenyl diphosphate => decaprenyl diphosphate + diphosphate in the lipid particle. cis-prenyltransferase step 07 (EC 2.5.1.87), encoded by RER2 [YBR002C] or SRT1 [YMR101C]. PMID 12702274.
- decaprenyl diphosphate + isopentenyl diphosphate => diphosphate + undecaprenyl diphosphate in the lipid particle. cis-prenyltransferase step 08 (EC 2.5.1.87), encoded by RER2 [YBR002C] or SRT1 [YMR101C]. PMID 12702274.
- isopentenyl diphosphate + undecaprenyl diphosphate => diphosphate + dodecaprenyl diphosphate in the lipid particle. cis-prenyltransferase step 09 (EC 2.5.1.87), encoded by RER2 [YBR002C] or SRT1 [YMR101C]. PMID 12702274.
- dodecaprenyl diphosphate + isopentenyl diphosphate => diphosphate + tridecaprenyl diphosphate in the lipid particle. cis-prenyltransferase step 10 (EC 2.5.1.87), encoded by RER2 [YBR002C] or SRT1 [YMR101C]. PMID 12702274.
- isopentenyl diphosphate + tridecaprenyl diphosphate => diphosphate + tetradecaprenyl diphosphate in the lipid particle. cis-prenyltransferase step 11 (EC 2.5.1.87), encoded by RER2 [YBR002C] or SRT1 [YMR101C]. PMID 12702274.
- isopentenyl diphosphate + tetradecaprenyl diphosphate => diphosphate + pentadecaprenyl diphosphate in the lipid particle. cis-prenyltransferase step 12 (EC 2.5.1.87), encoded by RER2 [YBR002C] or SRT1 [YMR101C]. PMID 12702274.
- isopentenyl diphosphate + pentadecaprenyl diphosphate => diphosphate + hexadecaprenyl diphosphate in the lipid particle. cis-prenyltransferase step 13 (EC 2.5.1.87), encoded by RER2 [YBR002C] or SRT1 [YMR101C]. PMID 12702274.
- hexadecaprenyl diphosphate + isopentenyl diphosphate <=> diphosphate + heptadecaprenyl diphosphate in the lipid particle. cis-prenyltransferase step 14 (EC 2.5.1.87), encoded by RER2 [YBR002C] or SRT1 [YMR101C]. PMID 12702274.
- heptadecaprenyl diphosphate + isopentenyl diphosphate <=> diphosphate + octadecaprenyl diphosphate in the lipid particle. cis-prenyltransferase step 15 (EC 2.5.1.87), encoded by RER2 [YBR002C] or SRT1 [YMR101C]. PMID 12702274.
- isopentenyl diphosphate + octadecaprenyl diphosphate => diphosphate + nonadecaprenyl diphosphate in the lipid particle. cis-prenyltransferase step 16 (EC 2.5.1.87), encoded by RER2 [YBR002C] or SRT1 [YMR101C]. PMID 12702274.
- isopentenyl diphosphate + nonadecaprenyl diphosphate => diphosphate + icosaprenyl diphosphate in the lipid particle. cis-prenyltransferase step 17 (EC 2.5.1.87), encoded by RER2 [YBR002C] or SRT1 [YMR101C]. PMID 12702274.
- icosaprenyl diphosphate + isopentenyl diphosphate => diphosphate + henicosaprenyl diphosphate in the lipid particle. cis-prenyltransferase step 18 (EC 2.5.1.87), encoded by RER2 [YBR002C] or SRT1 [YMR101C]. PMID 12702274.
- henicosaprenyl diphosphate + isopentenyl diphosphate => diphosphate + docosaprenyl diphosphate in the lipid particle. cis-prenyltransferase step 19 (EC 2.5.1.87), encoded by RER2 [YBR002C] or SRT1 [YMR101C]. PMID 12702274.
- 3-hydroxy-3-methylglutaryl-CoA + 2 H+ + 2 NADPH => (R)-mevalonate + CoA + 2 NADP(+) in the cytoplasm. hydroxymethylglutaryl CoA reductase (EC 1.1.1.34), encoded by HMG2 [YLR450W] or HMG1 [YML075C]. alternative MetaNetX ID MNXR100659 (PR #220)
- (R)-mevalonate + ATP => (R)-5-phosphomevalonic acid + ADP + H+ in the cytoplasm. mevalonate kinase (atp) (EC 2.7.1.36), encoded by ERG12 [YMR208W].
- (R)-5-phosphomevalonic acid + ATP => (R)-5-diphosphomevalonic acid + ADP in the cytoplasm. phosphomevalonate kinase (EC 2.7.4.2), encoded by ERG8 [YMR220W].
- (R)-5-diphosphomevalonic acid + ATP => ADP + CO2 + isopentenyl diphosphate + phosphate in the cytoplasm. mevalonate pyrophoshate decarboxylase (EC 4.1.1.33), encoded by MVD1 [YNR043W].
- isopentenyl diphosphate + prenyl diphosphate(3-) => diphosphate + geranyl diphosphate in the cytoplasm. dimethylallyltranstransferase (EC 2.5.1.1, 2.5.1.10), encoded by ERG20 [YJL167W].
- geranyl diphosphate + isopentenyl diphosphate => farnesyl diphosphate + diphosphate in the cytoplasm. geranyltranstransferase (EC 2.5.1.1, 2.5.1.10), encoded by ERG20 [YJL167W].
- farnesyl diphosphate + isopentenyl diphosphate => geranylgeranyl diphosphate + diphosphate in the cytoplasm. farnesyltranstransferase (EC 2.5.1.-, 2.5.1.1, 2.5.1.10, 2.5.1.29), encoded by BTS1 [YPL069C]. PMID 7665600.
- isopentenyl diphosphate <=> prenyl diphosphate(3-) in the cytoplasm. isopentenyl-diphosphate D-isomerase (EC 5.3.3.2), encoded by IDI1 [YPL117C].
- (R)-mevalonate + CTP => (R)-5-phosphomevalonic acid + CDP + H+ in the cytoplasm. mevalonate kinase (ctp) (EC 2.7.1.36), encoded by ERG12 [YMR208W].
- (R)-mevalonate + GTP => (R)-5-phosphomevalonic acid + GDP + H+ in the cytoplasm. mevalonate kinase (gtp) (EC 2.7.1.36), encoded by ERG12 [YMR208W].
- (R)-mevalonate + UTP => (R)-5-phosphomevalonic acid + H+ + UDP in the cytoplasm. mevalonate kinase (UTP) (EC 2.7.1.36), encoded by ERG12 [YMR208W].
- acetoacetyl-CoA + acetyl-CoA + H2O => 3-hydroxy-3-methylglutaryl-CoA + CoA + H+ in the mitochondrion. hydroxymethylglutaryl CoA synthase (EC 2.3.3.10), encoded by ERG13 [YML126C].
- isopentenyl diphosphate + pentaprenyl diphosphate => diphosphate + hexaprenyl diphosphate in the mitochondrion. trans-pentaprenyltranstransferase (EC 2.5.1.-), encoded by COQ1 [YBR003W]. PMID 2198286.